5-amino-7-(2-phenylethyl)-2-(2-furyl)pyrazolo(4,3-e)-1,2,4-triazolo(1,5-c)pyrimidine
Mus musculus, Comparative Toxicogenomics Database, MeSH C098657

Interactions in context:
- 5-amino-7-(2-phenylethyl)-2-(2-furyl)pyrazolo(4,3-e)-1,2,4-triazolo(1,5-c)pyrimidine binds to and results in decreased activity of ADORA2A protein (PMID 22164264)

Effects on cell and tissue processes:
- 5-amino-7-(2-phenylethyl)-2-(2-furyl)pyrazolo(4,3-e)-1,2,4-triazolo(1,5-c)pyrimidine inhibits the reaction [Adenosine-5'-(N-ethylcarboxamide) results in increased negative regulation of vasoconstriction], in Aorta (PMID 23152114)
- 5-amino-7-(2-phenylethyl)-2-(2-furyl)pyrazolo(4,3-e)-1,2,4-triazolo(1,5-c)pyrimidine results in increased positive regulation of retinoic acid receptor signaling pathway, in Embryo, Mammalian, Fibroblasts, Cell Line (PMID 26820057)
